Organism: Bacteria and Archaea
Source: COG database 2024

Orthologous groups:
- TnpB: RNA-guided endonuclease of RuvC-like superfamily, non-autonomous transposon IS1341, or accessory protein of IS605 and IS607 transposable elements (COG0675)
- InsB: Transposase and inactivated derivatives, IS1 family (COG1662)
- XtmB: Phage terminase large subunit (COG1783)
- RAYT: REP element-mobilizing transposase RayT (COG1943)
- Uncharacterized protein, contains phage Mu head morphogenesis gpF-like domain (COG2369)
- Predicted site-specific integrase-resolvase (COG2452)
- InsO: Transposase InsO of transposable element IS3, Rve (retroviral integrase) family (COG2801)
- Tra8: Transposase and inactivated derivatives, IS30 family (COG2826)
- Bacteriophage DNA transposition protein, AAA+ family ATPase (COG2842)
- HflD: Regulator of phage lambda lysogenization HflD, binds to CII and stimulates its degradation (COG2915)
- Phage repressor protein C, contains Cro/C1-type HTH and peptidase S24 domains (COG2932)
- InsE: Transposase InsE and inactivated derivatives (COG2963)
- IS5: Transposase and inactivated derivatives, IS5 family (COG3039)
- Transposase (COG3293)
- JayE: Uncharacterized phage protein gp47/JayE (COG3299)
- Rve: Transposase (or an inactivated derivative), DDE domain (COG3316)
- IS285: Transposase (or an inactivated derivative) (COG3328)
- Transposase (COG3335)
- YkfC: Retron-type reverse transcriptase (COG3344)
- DNA primase, phage- or plasmid-associated (COG3378)
- InsG: IS4 transposase InsG (COG3385)
- Accessory protein of IS66 transposable element (COG3436)
- Transposase (COG3464)
- ISA1214: Putative transposon-encoded protein (COG3466)
- Phage tail sheath protein FI (COG3497)
- Phage tail tube protein FII (COG3498)
- Phage protein U (COG3499)
- gpD: Phage protein D (COG3500)
- Transposase (COG3547)
- Phage anti-repressor protein Ant (COG3561)
- SocA: Antitoxin SocA of the SocAB toxin-antotoxin system, DUF4065 domain (COG3600)
- Prophage antirepressor (COG3617)
- Phage baseplate assembly protein W (COG3628)
- PA5055: Uncharacterized Zn-binding protein, DUF971 domain (COG3636)
- KilAC: Phage antirepressor protein YoqD, KilAC/ANT domain (COG3645)
- pRha: Phage regulatory protein Rha (COG3646)
- Doc: Prophage maintenance system killer protein (COG3654)
- Transposase, IS1182 family (COG3666)
- ParE: Plasmid stabilization system protein ParE (COG3668)
- Transposase and inactivated derivatives (COG3676)
- InsA: Transposase InsA (COG3677)
- XtmA: Phage terminase, small subunit (COG3728)
- Phage head maturation protease (COG3740)
- Phage terminase, small subunit (COG3747)
- YmfQ: Uncharacterized conserved protein YmfQ in lambdoid prophage, DUF2313 family (COG3778)
- HI1514: Phage tail tape-measure protein, controls tail length (COG3941)
- Phage-related baseplate assembly protein (COG3948)
- SLT: SLT domain protein (COG3953)
- YjqB: Phage-related replication protein YjqB, UPF0714/DUF867 family (COG4195)
- Nu1: Phage DNA packaging protein NohA, Nu1 subunit of terminase (COG4220)
- Mu-like prophage DNA circularization protein (COG4228)
- Phage integrase/recombinase (COG4342)
- Mu-like prophage FluMu protein gp28 (COG4373)
- Mu-like prophage tail protein gpP (COG4379)
- gp46: Mu-like prophage protein gp46 (COG4381)
- gp16: Mu-like prophage protein gp16 (COG4382)
- gp29: Mu-like prophage protein gp29 (COG4383)
- gp45: Mu-like prophage protein gp45 (COG4384)
- gpI: Bacteriophage P2-related tail formation protein (COG4385)
- gpL: Mu-like prophage tail sheath protein gpL (COG4386)
- gp36: Mu-like prophage protein gp36 (COG4387)
- Mu-like prophage I protein (COG4388)
- Gam: Mu-like prophage host-nuclease inhibitor protein Gam can participate in DNA repair (COG4396)
- gpT: Mu-like prophage major head subunit gpT (COG4397)
- Com: Mu-like prophage FluMu protein Com (COG4416)
- Bacteriophage protein gp37 (COG4422)
- YoqJ: Uncharacterized SPBc2 prophage-derived protein YoqJ (COG4474)
- gp41: Mu-like prophage FluMu protein gp41 (COG4518)
- ComGC: Competence protein ComGC (COG4537)
- gpV: Phage P2 baseplate assembly protein gpV (COG4540)
- Transposase (COG4584)
- YmfN: Phage terminase-like protein, large subunit, contains N-terminal HTH domain (COG4626)
- Uncharacterized domain associated with phage/plasmid primase (COG4643)
- Transposase and inactivated derivatives, TnpA family (COG4644)
- gp36: Predicted phage phi-C31 gp36 major capsid-like protein (COG4653)
- gp18: Phage tail protein (COG4672)
- MdpB: Phage tail collar domain (COG4675)
- BeeE: Phage portal protein BeeE (COG4695)
- Prophage pi2 protein 07 (COG4707)
- Phage tail protein (COG4718)
- YomH: Phage-related protein YomH (COG4722)
- Phage-related protein, tail assembly protein I (COG4723)
- Phage tail tip protein (host specificity protein J) (COG4733)
- Phage-related holin (Lysis protein) (COG4824)
- PblB: Phage tail protein gp18/gp21 (COG4926)
- ComGF: Competence protein ComGF (COG4940)
- Primase-polymerase (Primpol) domain protein (COG4983)
- gp37: Mu-like prophage protein gp37 (COG5003)
- gpX: P2-like prophage tail protein X (COG5004)
- gpG: Mu-like prophage protein gpG (COG5005)
- YqbO: Phage-related minor tail protein (COG5280)
- Phage-related minor tail protein (COG5281)
- Phage-related tail protein (COG5283)
- Phage-related tail fiber protein (COG5301)
- Post-segregation antitoxin (ccd killing mechanism protein) encoded by the F plasmid (COG5302)
- Conjugal transfer/entry exclusion protein (COG5314)
- Phage large terminase packaging protein (COG5323)
- Uncharacterized conserved protein (COG5361)
- Phage terminase large subunit (COG5362)
- Phage-related protein, predicted endonuclease (COG5377)
- Uncharacterized domain, often fused with C-terminal phage terminase domain (COG5410)
- Phage-related protein (COG5412)
- Transposase (COG5421)
- YhhI: Predicted transposase YbfD/YdcC associated with H repeats (COG5433)
- LmaA: Phage tail protein, TP901-1 family (COG5437)
- gp84: Phage phiJL001 protein gp84, combines DUF2163 and BR0599 domains (COG5449)
- Predicted phage recombinase, RecA/RadA family (COG5471)
- Phage capsid protein (COG5511)
- XkdE: Phage capsid portal protein XkdE (COG5518)
- gpA1: Phage terminase, large subunit GpA (COG5525)
- Protein involved in initiation of plasmid replication (COG5527)
- ECs1768: Phage-encoded DNA-binding protein ECs1768, contains HTH and DnaT DNA-binding domains (COG5529)
- RepA: Plasmid replication initiator protein (COG5534)
- PriRep1: Self-loading helicase or an inactivated derivative (COG5545)
- Transposase (COG5558)
- YbcV: Prophage-encoded protein YbcV, DUF1398 family (COG5562)
- Phage terminase large (ATPase) subunit and inactivated derivatives (COG5565)
- Putative phage head morphogenesis protein, F of phage Mu or gp7 of SPP1 (COG5585)
- Phage head-tail adaptor (COG5614)
- REP: Replication initiaton protein REP (rolling circle plasmid replication) (COG5655)
- Srso17: SRSO17 transposase (COG5659)

Functional category: Mobilome: prophages, transposons
